Pathway: protoheme biosynthesis
Organism: Caulobacter vibrioides (strain NA1000 / CB15N) (Caulobacter crescentus)

Class: Porphyrin-containing compound metabolism

Sub-pathway: protoheme from protoporphyrin-IX
Step 1 of 1: Ferrochelatase, gene hemH (CCNA_03878), UniProt B8GW40, EC 4.98.1.1
  heme b + 2 H(+) = protoporphyrin IX + Fe(2+) [RHEA:22584]
  Location: Cytoplasm
  Evidence for the pathway: by sequence model
